Mrpl32 (MGI:MGI:2137226)
GO-CAM causal activity model. Organism: Mus musculus.

Annotated activities:
- Mrpl32 acts causally upstream of or within translation [GO_REF:0000008]
- Mrpl32 has structural constituent of ribosome [GO_REF:0000008]
Other statements:
- Mrpl32 (located in mitochondrion) [PMID 18614015]
- Mrpl32 (part of mitochondrial large ribosomal subunit) [GO_REF:0000008]